Complex: TGF-beta-receptor type II
Species: Homo sapiens
Database: CORUM
Description: TGF-beta receptor type II forms a homomeric complex in the absence of the ligand TGF-beta.
Synonyms: TGF-beta-receptor type II homodimer
Functions: protein binding; plasma membrane; transforming growth factor beta receptor signaling pathway
Cell line: HEK293 cells
Purification: anti tag coimmunoprecipitation
Reference: PMID 7521335

Subunits (1):
- TGFBR2 (transforming growth factor beta receptor 2): TGF-beta receptor type-2; 2 copies
